Reaction: N-Succinyl-(S)-methionine <-> N-Succinyl-(R)-methionine (SABIO-RK)
MetaNetX Reaction: MNXR129394

Amycolatopsis sp.: Acting on amino acids and derivatives (EC 5.1.1).
  N-Succinyl-(S)-methionine => N-Succinyl-(R)-methionine; pH 8, 25 °C; Km(N-Succinyl-(S)-methionine) 0.0059 M, kcat/Km(N-Succinyl-(S)-methionine) 1.8e+04 M^-1 s^-1, concentration(N-Succinyl-(S)-methionine) 0.00025 to 0.1 M, kcat 110 s^-1
  N-Succinyl-(R)-methionine => N-Succinyl-(S)-methionine; pH 8, 25 °C; kcat/Km(N-Succinyl-(R)-methionine) 1.7e+04 M^-1 s^-1, kcat 110 s^-1, concentration(N-Succinyl-(R)-methionine) 0.00025 to 0.1 M, Km(N-Succinyl-(R)-methionine) 0.0065 M
Also curated for: Amycolatopsis sp. EC 5.1.1 Acting on amino acids and derivatives (PMID 14705949).